5,6,7,8-tetrahydromethanopterin biosynthesis in Methanosarcina mazei (strain ATCC BAA-159 / DSM 3647 / Goe1 / Go1 / JCM 11833 / OCM 88) (Methanosarcina frisia)

Class: Cofactor biosynthesis

Member: Dihydromethanopterin reductase (acceptor), gene dmrX (MM_1854), UniProt Q8PVV3, EC 1.5.99.15
  5,6,7,8-tetrahydromethanopterin + A = 7,8-dihydromethanopterin + AH2 [RHEA:42804] PMID:23995635
  Cofactors: [4Fe-4S] cluster
  Function: Involved in the biosynthesis of tetrahydromethanopterin, a coenzyme used in methanogenesis. Catalyzes the reduction of dihydromethanopterin (H(2)MPT) to tetrahydromethanopterin (H(4)MPT). Ferredoxin may serve as an electron donor.
  Evidence for the pathway: curator inference
Member: GTP cyclohydrolase MptA, gene mptA (MM_1222), UniProt Q8PXJ6, EC 3.5.4.39
  GTP + H2O = 7,8-dihydroneopterin 2',3'-cyclic phosphate + formate + diphosphate + H(+) [RHEA:25860]
  Cofactors: Fe(2+)
  Function: Converts GTP to 7,8-dihydro-D-neopterin 2',3'-cyclic phosphate, the first intermediate in the biosynthesis of coenzyme methanopterin.
  Evidence for the pathway: by sequence model
